# NAD-dependent threonine 4-phosphate dehydrogenase
KEGG reaction R05681

[Equation]
O-Phospho-4-hydroxy-L-threonine + NAD+ <=> 2-Amino-3-oxo-4-phosphonooxybutyrate + NADH + H+

[Compounds]
* NAD+ (C00003, C21H28N7O14P2)
* NADH (C00004, C21H29N7O14P2)
* H+ (C00080, H)
* O-Phospho-4-hydroxy-L-threonine (C06055, C4H10NO7P)
* 2-Amino-3-oxo-4-phosphonooxybutyrate (C07335, C4H8NO7P)

[Substrate-product pairs]
* NAD+ / NADH (RC00001)
* O-Phospho-4-hydroxy-L-threonine / 2-Amino-3-oxo-4-phosphonooxybutyrate (RC00089)

[Pathways]
* Vitamin B6 metabolism (map00750)
* Metabolic pathways (map01100)
* Biosynthesis of cofactors (map01240)

[Modules]
* Pyridoxal-P biosynthesis, erythrose-4P => pyridoxal-P (M00124)

[Enzymes]
* 4-hydroxythreonine-4-phosphate dehydrogenase (EC 1.1.1.262)

[Orthologs]
* 4-hydroxythreonine-4-phosphate dehydrogenase (pdxA, K00097): E. coli pdxA

[Comment]
* the first step of two-step reaction (see R05837, R05681+R07406)
